(R)-3-hydroxybutyric acid
Type: small molecule
Organism: Homo sapiens
Identifier: ChEBI:17066

Curated causal relations that act on it:
BDH1 (D-beta-hydroxybutyrate dehydrogenase, mitochondrial) up-regulates the activity of (R)-3-hydroxybutyric acid (small molecule) by chemical modification.
  Evidence (PMID 40562122; Homo sapiens): β-Hydroxybutyrate dehydrogenase 1 (BDH1), a short-chain dehydrogenase located in the inner mitochondrial membrane, has been extensively studied for its critical role in ketone body metabolism. BDH1 catalyzes the interconversion between beta-hydroxybutyric acid (β-HB) and acetoacetic acid (AcAc)

acetoacetic acid (small molecule) up-regulates the activity of (R)-3-hydroxybutyric acid (small molecule) as its precursor.
  Evidence (PMID 40562122; Homo sapiens): β-Hydroxybutyrate dehydrogenase 1 (BDH1), a short-chain dehydrogenase located in the inner mitochondrial membrane, has been extensively studied for its critical role in ketone body metabolism. BDH1 catalyzes the interconversion between beta-hydroxybutyric acid (β-HB) and acetoacetic acid (AcAc)

BDH1 (D-beta-hydroxybutyrate dehydrogenase, mitochondrial) down-regulates the quantity of (R)-3-hydroxybutyric acid (small molecule) by chemical modification.
  Evidence (PMID 40562122; Homo sapiens): β-Hydroxybutyrate dehydrogenase 1 (BDH1), a short-chain dehydrogenase located in the inner mitochondrial membrane, has been extensively studied for its critical role in ketone body metabolism. BDH1 catalyzes the interconversion between beta-hydroxybutyric acid (β-HB) and acetoacetic acid (AcAc)